PP4-(II) (protein phosphatase 4, (II))
Signalling relations curated in SPIKE. Organism: Homo sapiens.

- Complex with members: PPP4R2, PPP4C
- Downstream: PP4-(II) activates (+) RPA2 by dephosphorylation [Lee 2010, PMID 20154705]